Data on one enzyme class from the literature (BRENDA)
Reaction: (2E,6E)-farnesyl diphosphate = 7-epi-sesquithujene + diphosphate
Substrates and products in Zea mays: (2E,6E)-farnesyl diphosphate -> 7-epi-sesquithujene + diphosphate (product: 7-epi-sesquithujene is the main product, the enzyme also produces (S)-beta-bisabolene, (E)-beta-farnesene, and the minor products sesquithujene, (Z)-alpha-bergamotene, sesquisabinene B, (E)-alpha-bergamotene, and sesquisabinene A) [Koellner 2004]; geranyl diphosphate -> (S)-(-)-limonene + diphosphate (product: main product is (S)-(-)-limonene, minor products are alpha-thujene, beta-myrcene, (+)-sabinene, (-)-sabinene, alpha-terpinene, (E)-beta-ocimene, beta-phellandrene, alpha-terpinolene, gamma-terpinene, sabinene hydrate, (R)-(-)-linalool, and (S)-(1)-linalool) [Koellner 2004]
Metals and ions in Zea mays: Mg2+ (either Mg2+ or Mn2+ is required for activity, the optimum is 5 mM Mg2+) [Koellner 2004]; Mn2+ (either Mg2+ or Mn2+ is required for activity, the optimum is 0.25 mM Mg2+) [Koellner 2004]; no enzyme activity in the presence of Ca2+, Cd2+, Co2+, Cu2+, Ni2+, and Zn2+ [Koellner 2004]
KM in Zea mays: 0.0009 mM for geranyl diphosphate (20 mM MgCl2, 0.2 mM MnCl2, 0.2 mM NaWO4, and 0.1 mM NaF, pH not specified in the publication, at 30°C) [Koellner 2004]; 0.0011 mM for (2E,6E)-farnesyl diphosphate (20 mM MgCl2, 0.2 mM MnCl2, 0.2 mM NaWO4, and 0.1 mM NaF, pH not specified in the publication, at 30°C) [Koellner 2004]
Source tissue in Zea mays: husk (highest expression) [Koellner 2004]; leaf (ear leaf) [Koellner 2004]
Variants in Zea mays: E391Q (the mutation is located in the vicinity of the catalytic center but does not influence enzymatic activity) [Koellner 2004]; E455V (the mutation results in an increase of catalytic activity) [Koellner 2004]; I479T (the mutation is located in the vicinity of the catalytic center but does not influence enzymatic activity) [Koellner 2004]; K402Q (the mutation is located in the vicinity of the catalytic center but does not influence enzymatic activity) [Koellner 2004]; T383S (the mutation is located in the vicinity of the catalytic center but does not influence enzymatic activity) [Koellner 2004]; W163R (the mutation restores much of the wild type activity (albeit maintaining the increased concentration of (E)-beta-farnesene relative to that of sesquithujene and (S)-beta-bisabolene)) [Koellner 2004]
Molecular weight in Zea mays: 63960 Da (calculated from amino acid sequence) [Koellner 2004]; 66000 Da (gel filtration) [Koellner 2004]
pH optimum in Zea mays: 7 [Koellner 2004]
pH range in Zea mays: 6.3-8.2 [Koellner 2004]
Cloning in Zea mays: expressed in Escherichia coli BL21 (DE) cells [Koellner 2004]
Purification in Zea mays: Econopac 10DG column chromatography and Strep-Tactine affinity column chromatography [Koellner 2004]

Enzyme: EC 4.2.3.101: 7-epi-sesquithujene synthase.
Class: Lyases > Carbon-oxygen lyases > Acting on phosphates
Synonyms: TPS4, TPS4-B73
KEGG pathways: Biosynthesis of secondary metabolites; Monoterpenoid biosynthesis
MetaCyc pathways: (4R)-carvone biosynthesis; fenchol biosynthesis II; menthol biosynthesis; monoterpene biosynthesis; oleoresin monoterpene volatiles biosynthesis; perillyl aldehyde biosynthesis
Protein in Zea mays: inbred line B73 [Koellner 2004]
Names used in Zea mays: TPS4 [Koellner 2004]; TPS4-B73 [Koellner 2004]

References:
[Koellner 2004] Koellner, T.; Schnee, C.; Gershenzon, J.; Degenhardt, J. The variability of sesquiterpenes emitted from two Zea mays cultivars is controlled by allelic variation of two terpene synthase genes encoding stereoselective multiple product enzymes (2004), Plant Cell, 16, 1115-1131.